cGAS-STING and JAK–STAT pathways
The cGAS-STING pathway: a therapeutic target in diabetes and its complications. Wenjie He, et al. Burns Trauma. 2024;12(NA). PMC10838060, F3

cGAS-STING and JAK–STAT pathways. JAK is activated after receiving the ligand. When the ligand leptin produced by adipocytes is transmitted to the brain, the brain will transmit the signal to promote energy metabolism and reduce appetite. When the ligand is IFN produced by the cGAS-STING pathway, cascade reactions will generate IFN-I/III and finally generate SASP; this pathway is inhibited by cytokine SOCS1/3 and USP18. Furthermore, in diabetes, JAK–STAT activation will lead to decreased insulin sensitivity and obesity-related inflammation, but ABT317 and RNase7 can inhibit it. cGAS cyclic GMP-AMP synthase, cGAMP 2′3′cyclic GMP–AMP, STING stimulator of interferon genes, TBK1 TANK-binding kinase 1, IRF3 interferon regulatory factor 3, JAK Janus kinase, ABT 317 a selective inhibitor of JAK1, TYK2 tyrosine kinase 2, STAT signal transducer and activator of transcription, IFN interferon, SOCS cytokine signal transduction inhibitor, USP18 ubiquitin-specific peptidase 18, SASP senescence-associated secretory phenotype, cGAS-STING cyclic GMP-AMP synthase-stimulator of interferon genes

Possible Homo sapiens genes, matched automatically to the figure's text: JAK1, TYK2, RNASE7, CGAS, IRF3, TBK1, SOCS1, SOCS3, USP18
